Type: protein
Organism: Homo sapiens

Curated causal relations that act on it:
1. STAT6 (Signal transducer and activator of transcription 6) increases the expression of [this protein] by transcriptional regulation (indirect).
  Evidence (PMID 24429829; Homo sapiens): We then examined the ability of STAT6 to bind each of the N4 GAS motifs in vivo with a site-specific ChIP assay, the results of which showed that STAT6 interacted with only the N4 GAS motif that was functionally implicated in increasing the activity of the [this protein] promoter following IL-4 treatment.
2. RNF5 (E3 ubiquitin-protein ligase RNF5) destabilizes [this protein] by ubiquitination.
  Evidence (PMID 22750442; Homo sapiens, HEK-293 cell): E3 ubiquitin ligase Rma1 is involved in [this protein] degradation

Regulated entity: SLC26A4
Identifier: O43511
Protein name: Pendrin